Organism: Aspergillus nidulans (strain FGSC A4 / ATCC 38163 / CBS 112.46 / NRRL 194 / M139) (Emericella nidulans)

Member: Hexokinase, gene hxkA, UniProt P80581, EC 2.7.1.1
  a D-hexose + ATP => a D-hexose 6-phosphate + ADP + H(+) [RHEA:22740]
  D-fructose + ATP => D-fructose 6-phosphate + ADP + H(+) [RHEA:16125]
  D-glucose + ATP = D-glucose 6-phosphate + ADP + H(+) [RHEA:17825]
  Function: Catalyzes the phosphorylation of hexose, such as D-glucose and D-fructose, to hexose 6-phosphate (D-glucose 6-phosphate and D-fructose 6-phosphate, respectively). Mediates the initial step of glycolysis by catalyzing phosphorylation of D-glucose to D-glucose 6-phosphate.
  Evidence for the pathway: by similarity

Pathway: hexose metabolism (carbohydrate metabolism) in Aspergillus nidulans (strain FGSC A4 / ATCC 38163 / CBS 112.46 / NRRL 194 / M139) (Emericella nidulans).
